venombin A
EC 3.4.21.74
Class: Hydrolases > Acting on peptide bonds (peptidases) > Serine endopeptidases
Also called: alpha-fibrinogenase; habutobin; zinc metalloproteinase Cbfib1.1; zinc metalloproteinase Cbfib1.2; zinc metalloproteinase Cbfib2; ancrod; (see also Comments)

Reaction:
Selective cleavage of Arg! bond in fibrinogen, to form fibrin, and release fibrinopeptide A. The specificity of further degradation of fibrinogen varies with species origin of the enzyme

Comment:
A somewhat thrombin-like enzyme from venoms of snakes of the viper/rattlesnake group. Species variants of the enzyme include ancrod from Agkistrodon rhodostoma (Malayan pit viper) (formerly EC 3.4.21.28) [1], batroxobin from Bothrops atrox (South American pit viper) (formerly EC 3.4.21.29) [2,5] and crotalase from Crotalus adamanteus (Eastern diamondback rattlesnake) (formerly EC 3.4.21.30) [3,4]. In peptidase family S1 (trypsin family). Does not require activation by Ca2+.

Orthologs:
venombin A (BX, K20137)

History:
EC 3.4.21.74 created 1992 (EC 3.4.21.28, EC 3.4.21.29 and 3.4.21.30 all created 1978 and incorporated 1992)

References:
Nolan C et al. Ancrod, the coagulating enzyme from Malayan pit viper (Agkistrodon rhodostoma) venom. Methods Enzymol 45:205-13 (1976) PMID:1011992
Stocker K and Barlow GH. The coagulant enzyme from Bothrops atrox venom (batroxobin). Methods Enzymol 45:214-23 (1976) PMID:1011993
Markland FS et al. Kallikrein-like activity of crotalase, a snake venom enzyme that clots fibrinogen. Proc Natl Acad Sci U S A 79:1688-92 (1982) PMID:7043462
Simmons G et al. Action of crotalase, an enzyme with thrombin-like and kallikrein-like specificities, on tripeptide nitroanilide derivatives. Thromb Res 40:555-61 (1985) PMID:2934864
Itoh N et al. Organization of the gene for batroxobin, a thrombin-like snake venom enzyme. Homology with the trypsin/kallikrein gene family. J Biol Chem 263:7628-31 (1988) PMID:3163691
